# YdcR - Moraxellaceae

Organism: Moraxellaceae
Source: RegPrecise 3
Regulator type: Transcription factor
Genomes: Acinetobacter sp. ADP1 (1 genes); Acinetobacter baumannii AB0057 (3 genes)
Most common sites: AACTGTTATAGTTTT-(9)-GACTGTTTCTATTTT, GCGTGCTATAGTTTT-(9)-ATCTGTAGCTATATA, AACTGTTATAGTTTT-(9)-TTCTGTATCTACATA

Regulated gene orthologs, most conserved first:
- AB57_1669 (hypothetical protein): 2 of 2 genomes (ACIAD2031, AB57_1669)
- PF01654 (Cytochrome d ubiquinol oxidase subunit I (EC 1.10.3.-)): 1 of 2 genomes (AB57_1667)
- PF02322 (Cytochrome d ubiquinol oxidase subunit II (EC 1.10.3.-)): 1 of 2 genomes (AB57_1666)

Regulator family: GntR/MocR
